Organism: Arabidopsis thaliana
Source: ATRM (Arabidopsis Transcriptional Regulatory Map)

Activated targets (5):
- UFO (AT1G30950), F-box family protein: PMID 12826617, 11283333
- GSTF8 (AT2G47730), glutathione S-transferase phi 8: PMID 11997371
- AP3 (AT3G54340), K-box region and MADS-box transcription factor family protein: PMID 11283333, 20409275, 11959818, 18417639
- PI (AT5G20240), K-box region and MADS-box transcription factor family protein: PMID 11283333, 16640596, 15918886, 18417639
- LFY (AT5G61850), floral meristem identity control protein LEAFY (LFY): PMID 10648231, 10368173

Repressed targets (8):
- JAG (AT1G68480), C2H2 and C2HC zinc fingers superfamily protein: PMID 15030755
- SVP (AT2G22540), K-box region and MADS-box transcription factor family protein: PMID 15299121, 20409275, 17114273, 18694458, 16679456
- AGL20 (AT2G45660), AGAMOUS-like 20: PMID 18694458
- FCA (AT4G16280), flowering time control protein FCA: PMID 10097382
- AG (AT4G18960), K-box region and MADS-box transcription factor family protein: PMID 17409064, 19138429, 17881378, 16854969, 16679456, 18694458
- AGL24 (AT4G24540), AGAMOUS-like 24: PMID 16131510, 15299121, 17316177, 20409275, 20074092, 17114273, 14716314, 18694458, 16679456, 17168895
- TFL1 (AT5G03840), PEBP (phosphatidylethanolamine-binding protein) family protein: PMID 15096600, 11457954, 16359391, 10449576, 12148532, 20409275, 10648231, 10021331, 10368173, 15037730, 17666027
- AGL8 (AT5G60910), AGAMOUS-like 8: PMID 15299121, 16155177, 15486106

Regulon: AP1 regulon
Regulator gene: AT1G69120, K-box region and MADS-box transcription factor family protein
